Relations of Homo sapiens BLACE in Comparative Toxicogenomics Database, through Pathway Commons

BLACE is affected by S-(1,2-dichlorovinyl)-L-cysteine [PMID 35811015]; lipopolysaccharide [PMID 35811015].